CYCS: innate immunity interactions
Curated in InnateDB. Organism: Homo sapiens.

- CYCS interacts with CDK2 (physical association). coimmunoprecipitation, embryonic stem cell line, PMID 21319273; affinity chromatography technology, PMID 21319273
- CYCS interacts with ELAVL1 (transcriptional regulation; CYCS rna). coimmunoprecipitation, epithelial cell, cervical cancer cell line, PMID 16581801
- CYCS interacts with TIA1 (physical association; CYCS rna). coimmunoprecipitation, epithelial cell, cervical cancer cell line, PMID 17620417
- CYCS interacts with TIA1 (transcriptional regulation; CYCS rna). coimmunoprecipitation, epithelial cell, cervical cancer cell line, PMID 16581801